conserved hypothetical protein (PA0629)

Organism: Pseudomonas aeruginosa PAO1
Location: Unknown
General function: cell wall macromolecule catabolic process, chitin catabolic process
Specific function: chitinase activity

Gene Ontology
Function: chitinase activity
Process: cell wall macromolecule catabolic process; chitin catabolic process